Mechanistic model of metabolic modifications induced by A
Ixodes scapularis Tick Cells Control Anaplasma phagocytophilum Infection by Increasing the Synthesis of Phosphoenolpyruvate from Tyrosine. Alejandro Cabezas-Cruz, et al. Front Cell Infect Microbiol. 2017;7:375. PMC5562928, F8

Mechanistic model of metabolic modifications induced by A. phagocytophilum infection in tick ISE6 cells. Anaplasma phagocytophilum infection increases the protein levels of PKM2 and PEPCK-M in ISE6 cells. TPI is overrepresented in nymphs, midguts and salivary glands, but was not found in ISE6 cells. PEPCK-M transforms mitochondrial OAA into PEP. When the tyrosine degradation pathway (i.e., the enzyme HPPD) was inhibited using Nitisinone, the levels of PEP did not increase in response to A. phagocytophilum infection. This strongly suggested that the A. phagocytophilum-induced increase in PEP levels is due to activation of the tyrosine/OAA/PEPCK-M/PEP node. Simultaneously, A. phagocytophilum infection inhibits glyceroneogenesis (leading to glycerol-3-phosphate), de novo serine synthesis pathway (leading to serine) and gluconeogenesis (leading to glucose). PEP is an allosteric inhibitor of TPI and the increase in the levels of PEP may contribute to the inhibition of glyceroneogenesis. Despite that de novo serine synthesis pathway is inhibited the levels of serine increased which may be explained by the upregulation of serine transporters located at the cell membrane. Serine is an allosteric activator of PKM2 and the increase in the levels of serine may contribute to the activation of glycolysis. During A. phagocytophilum infection, the levels of lactate decrease suggesting that the end product of glycolysis (i.e., pyruvate) is not transformed into lactate, but enters the mitochondria. By this metabolic rearrangement, A. phagocytophilum infection increases the cytoplasmic PEP pool which may facilitate the transport of this metabolite inside the parasitophorous vacuole, but at the same time controls the bacterial burden. Name of enzymes were abbreviated as in Table .

Text mining of the figure suggests these Homo sapiens genes: PAEP, PKM
